Reactions and enzymes of one metabolic pathway
- o-pyrocatechuate decarboxylase (EC 4.1.1.46); salicylate decarboxylase (EC 4.1.1.91): salicylate = phenol + CO2
   note: natural substrates
   ids: MetaCyc RXN-11736; BRENDA BR49502
Gene names in square brackets are Swiss-Prot proteins with that EC number.

Pathway: salicylate degradation III (MetaCyc pathway; reactions matched in BKMS-react)